DDOST: innate immunity interactions
Curated in InnateDB. Organism: Homo sapiens.

ADRB2 physically associates with DDOST (physical association). coimmunoprecipitation, epithelial cell, embryonic kidney cell line, PMID 23798571
SUZ12 physically associates with DDOST (physical association). anti bait coimmunoprecipitation, epithelial cell, prostate gland, PMID 24457600